MNXR203732: reaction in the MetaNetX namespace

Reaction: L-lysyl-[protein] (MNXM1091310) + 2-methylpropenoyl-CoA (MNXM1104781) = N(6)-methacrylyl-L-lysyl-[protein] (MNXM1563537) + CoA (MNXM727276)
Not balanced or not checked.
Compounds:
- L-lysyl-[protein] (MNXM1091310; rheaG:9752)
- 2-methylpropenoyl-CoA (MNXM1104781; chebi:62500), C25H36N7O17P3S, charge -4, SMILES C=C(C)C(=O)SCCNC(=O)CCNC(=O)[C@H](O)C(C)(C)COP(=O)([O-])OP(=O)([O-])OC[C@H]1O[C@@H](N2C=NC3=C2N=CN=C3N)[C@H](O)[C@@H]1OP(=O)([O-])[O-]
- N(6)-methacrylyl-L-lysyl-[protein] (MNXM1563537; rheaG:20156)
- CoA (MNXM727276; chebi:57287), C21H32N7O16P3S, charge -4, SMILES CC(C)(COP(=O)([O-])OP(=O)([O-])OC[C@H]1O[C@@H](N2C=NC3=C2N=CN=C3N)[C@H](O)[C@@H]1OP(=O)([O-])[O-])[C@@H](O)C(=O)NCCC(=O)NCCS

The same reaction in each source database:
- Rhea 83547: 2-methylpropenoyl-CoA + L-lysyl-[protein] = N(6)-methacrylyl-L-lysyl-[protein] + CoA + H(+)
